Organism: Homo sapiens

Regulation collected from pathway and interaction resources:
1. AR (Androgen receptor) regulates transcription of [this gene product] [HTRIdb; PMID 20610535]
2. FOXP3 (Forkhead box protein P3) regulates transcription of [this gene product] [HTRIdb; PMID 20554955]
3. GATA3 (Trans-acting T-cell-specific transcription factor GATA-3) induces transcription of [this gene product] [DoRothEA-A, HTRI, HTRIdb, PAZAR, DoRothEA confidence A; PMID 19559773]

Intercellular roles and location: intracellular, receptor

Target: PDE7B
Identifier: Q9NP56
Protein name: 3',5'-cyclic-AMP phosphodiesterase 7B